# burimamide
Type: synthetic organic

Targets:
H2 receptor [HRH2] (agonist, full agonist; pEC50 5.6-5.7; human; PMID 9681472)
H2 receptor [Hrh2] (antagonist; pKi 5.5; rat; PMID 8692899)
H3 receptor [HRH3] (antagonist; pKi 7.1; human; PMID 11714875, 11179434)
H3 receptor [Hrh3] (antagonist; pKi 7.3; rat; PMID 11714875)
H4 receptor [Hrh4] (antagonist; pKi 6.1; mouse; PMID 11561071)
H4 receptor [HRH4] (antagonist; pKi 6.7-7.4; human; PMID 11179434, 11561071, 11181941, 11179436, 15947036)
H4 receptor [Hrh4] (antagonist; pKi 6.0; rat; PMID 11561071)